Caption: Proposed Regulation of the Gentisic Pathway by Histidine under High (A) and Low (B) Glucose Conditions
Paper: Inhibition of Ring-Cleaving
Dioxygenases by Natural
Amino Acids. Qian Wang, et al. ACS Omega. 2026 Jun 01;11(23). PMC13280823, F1
Pathway figure: Proposed Regulation of the Gentisic Pathway by Histidine under High (A) and Low (B) Glucose Conditions
